A compound

Properties:
* Formula: C20H22O6
* Exact mass: 358.1416
* Mol weight: 358.38

Classification:
* Phytochemical compounds > Terpenoids > Diterpenoids (C20) > Clerodanes

This compound is Isocolumbin.
KEGG compound C17508

Cross-references:
* PubChem: 96023854
* ChEBI: 81144
* NIKKAJI: J12.032D
